MNXR142935: Cellulose export system

Reaction: Cellulose (n=4 repeating units) [side 1] = Cellulose (n=4 repeating units) [side 2]
Mass and charge balanced. Transport between compartments.
Compounds:
- Cellulose (n=4 repeating units) (MNXM147063; biggM:cell4)

The same reaction in each source database:
- BiGG CELLex (Cellulose export system): Cellulose (n=4 repeating units) [extracellular] = Cellulose (n=4 repeating units) [periplasm]
- BiGG EX_cell4_e (Cellulose (n=4 repeating units) exchange): Cellulose (n=4 repeating units) [model boundary] = Cellulose (n=4 repeating units) [extracellular]
